# Cyclin D2-CDK4 complex
Organism: Rattus norvegicus
Complex Portal accession: CPX-2076
Assembly: Heterodimer

Required for G1 to S phase transition of the mitotic cell cycle. Phosphorylation of Rb proteins by cyclin D:CDK4 complexes leads to their partial inactivation which allows transcription of E2F-controlled genes such as cyclin E1, which activates the downstream Cdk2 kinase. Complex formation enables substrate binding to the kinase, leads to a rearrangement of the catalytic site and exposes Thr-172 of CDK4 for phosphorylation and subsequent activation.

Gene Ontology: cyclin D2-CDK4 complex (GO:0097129); cyclin-dependent protein serine/threonine kinase activity (GO:0004693); G1/S transition of mitotic cell cycle (GO:0000082)

Components:
- Cdk4 (Cyclin-dependent kinase 4, UniProt P35426), 1 copy
- Ccnd2 (G1/S-specific cyclin-D2, UniProt Q04827), 1 copy

EC: 2.7.11.22
Evidence: biological system reconstruction evidence based on orthology evidence used in manual assertion (ECO:0005544)